Compound: Acetyl-maltose
KEGG compound C02130
Also called: 6-O-Acetyl-alpha-D-glucopyranosyl-(1->4)-D-glucose

Properties
  Formula: C14H24O12
  Exact mass: 384.1268
  Mol weight: 384.33

Reactions
  Acetyl-CoA + Maltose <=> CoA + Acetyl-maltose (R01556, EC 2.3.1.79)

Comment
  Same as: G10592

Cross-references
  PubChem: 5209
  ChEBI: 15352
  J-GLOBAL: J2.735.537D
